3-Hydroxykynurenine degradation in an organism that the file does not name
Subsystem of OptFlux repository model iMA871, a genome-scale metabolic model of an organism that the file does not name. It holds 1 reaction and 2 genes.

1. Kynureninase, EC 3.7.1.3
   H2O_H2O + 3-Hydroxykynurenine_C10H12N2O4 -> L-Alanine_C3H7NO2 + 3-Hydroxyanthranilate_C7H7NO3  (cytoplasm)
   Genes: g45278 or g210508